4-ketotorulene (cpd24989) in ModelSEED biochemistry

formula C40H52O, charge 0, mass 548.0; SMILES CC(C)=C/C=C/C(C)=C/C=C/C(C)=C/C=C/C(C)=C/C=C/C=C(C)/C=C/C=C(C)/C=C/C1=C(C)C(=O)CCC1(C)C; InChIKey PQLCIULTTLEVLF-DRTFDKPYSA-N

MetaCyc CPD-7952

Formed in:
- O2 + Torulene + Donor-H2 <=> H2O + 2 H+ + Acceptor + 4-ketotorulene (rxn24699, EC 1.14.99.-)
- O2 + Torulene => H2O + 4-ketotorulene (rxn41349)
Consumed in:
- O2 + 4-ketotorulene + Donor-H2 <=> H2O + Acceptor + 3-hydroxy-3'-4'-didehydro-beta,psi-caroten-4-one (rxn24700, EC 1.14.99.-)